Organism: Homo sapiens
Source: DisGeNet, disease

Members (2):
- B3GALT6, B4GALT7

Category: EHLERS-DANLOS SYNDROME, PROGEROID FORM